One subsystem of OptFlux repository model iYali4, a genome-scale metabolic model of Yarrowia lipolytica CLIB122: 4 reactions.

- lignoceric acid_C24H48O2 [endoplasmic reticulum membrane] <=> lignoceric acid_C24H48O2 [endoplasmic reticulum]. lignoceric acid transport, ER membrane-ER, no gene assigned.
- cerotic acid_C26H52O2 [endoplasmic reticulum membrane] <=> cerotic acid_C26H52O2 [endoplasmic reticulum]. cerotic acid transport, ER membrane-ER, no gene assigned.
- ergosterol_C28H44O [endoplasmic reticulum] <=> ergosterol_C28H44O [endoplasmic reticulum membrane]. ergosterol transport, ER-ER membrane, no gene assigned.
- phosphate_H3O4P [endoplasmic reticulum] => phosphate_H3O4P [endoplasmic reticulum membrane]. phosphate transport, ER-ER membrane, no gene assigned.

Subsystem: Transport, ER to ER membrane